Equation: sym-homospermidine + 2 O2 + H2O = 1-formylpyrrolizidine + 2 H2O2 + 2 NH4(+)
Left side:
- sym-homospermidine [sym-homospermidinium(3+)]: CHEBI:57811; formula C8H24N3, charge 3; SMILES [NH3+]CCCC[NH2+]CCCC[NH3+]
- H2O [water]: CHEBI:15377; formula H2O, charge 0; SMILES O
- 2 x O2 [dioxygen]: CHEBI:15379; formula O2, charge 0; SMILES O=O
Right side:
- 1-formylpyrrolizidine [1-formylpyrrolizidine(1+)]: CHEBI:228186; formula C8H14NO, charge 1; SMILES O=CC1CC[NH+]2CCCC12
- 2 x H2O2 [hydrogen peroxide]: CHEBI:16240; formula H2O2, charge 0; SMILES OO
- 2 x NH4(+) [ammonium]: CHEBI:28938; formula H4N, charge 1; SMILES [NH4+]
Reaction SMILES (left to right): [NH3+]CCCC[NH2+]CCCC[NH3+].O=O.O=O.[H]O[H]>>[H]C(=O)C1CC[NH+]2CCCC12.[H]OO[H].[H]OO[H].[H][N+]([H])([H])[H].[H][N+]([H])([H])[H]
Status: approved, chemically balanced.

Enzymes curated in Swiss-Prot (1 proteins, 1 organisms):
- Heliotropium indicum (Indian heliotrope): HSO (A0A8T9EMC0; physiological direction left-to-right; experimental; PMID:35212762)

Literature: PMID:35212762

Enzyme classification: EC 1.4.3.27, homospermidine oxidase
Cross-references: MetaCyc RXN-23694; KEGG R13141
Comment: Multi-step reaction: RHEA:77923 + RHEA:77927 + RHEA:77931
Rhea entry RHEA:77907.
